mannose PTS permease

Organism: Escherichia coli K-12

Transport:
β-D-fructofuranose [Periplasmic Space] + HPr - phosphorylated [Cytosol] => β-D-fructofuranose 6-phosphate [Cytosol] + HPr [Cytosol]; enzyme in Inner Membrane

Subunits:
Mannose permease IID component (manZ, UniProt P69805), 2 copies. Involved in phosphoenolpyruvate-dependent sugar phosphotransferase system. The phosphoenolpyruvate-dependent sugar phosphotransferase system (PTS), a major carbohydrate active -transport system, catalyzes the phosphorylation of incoming sugar substrates concomitant with their translocation across the cell membrane. This system is involved in mannose transport.
Mannose permease IIC component (manY, UniProt P69801). Involved in phosphoenolpyruvate-dependent sugar phosphotransferase system. The phosphoenolpyruvate-dependent sugar phosphotransferase system (PTS), a major carbohydrate active -transport system, catalyzes the phosphorylation of incoming sugar substrates concomitant with their translocation across the cell membrane. This system is involved in mannose transport.
PTS system mannose-specific EIIAB component (manX, UniProt P69797), 2 copies, EC 2.7.1.-; 2.7.1.69. Involved in phosphoenolpyruvate-dependent sugar phosphotransferase system. The phosphoenolpyruvate-dependent sugar phosphotransferase system (sugar PTS), a major carbohydrate active -transport system, catalyzes the phosphorylation of incoming sugar substrates concomitantly with their translocation across the cell membrane. This system is involved in mannose transport.